taar16f (ZFIN:ZDB-GENE-060413-20)
GO-CAM causal activity model. Organism: Danio rerio.

Annotated activities:
- taar16f has trace-amine receptor activity [direct assay: PMID 26519734]